Organism: Homo sapiens

Regulation collected from pathway and interaction resources:
- E2F4 (Transcription factor E2F4) regulates transcription of [this gene product] [HTRIdb; PMID 17531812]
- hsa-miR-200b-3p targets the mRNA of [this gene product] [miRTarBase; PMID 24447584, 24477653]
- hsa-miR-15a-5p targets the mRNA of [this gene product] [miRecords; PMID 18362358]
- hsa-miR-16 targets the mRNA of [this gene product] [miRecords; PMID 18362358]
- Binding partners, no direction known: RABGEF1 [DIP, HINT, Lit-BM-17; PMID 17450153, 33961781]

Intercellular roles and location: intracellular

Target: RAB21
Identifier: Q9UL25
Protein name: Ras-related protein Rab-21